Possible Homo sapiens genes, matched automatically to the figure's text: EGFR, RHO, BAX, FOS

Caption: GPER signaling pathways in cancer cells. This diagram summarizes the signaling events discussed in this article. GPER mediated the non-genomic effect of E2 and active the G-protein dependent signaling, including the cAMP, Ca2+, Akt, and YAP/TAZ pathways. GPER could also trigger the ligand-dependent transactivation of receptor tyrosine kinase, such as EGFR. Previous reports also suggest GPER could affect the Notch signaling and hypoxia stimulated HIF pathway.
Paper: G Protein-Coupled Estrogen Receptor: A Potential Therapeutic Target in Cancer. Shen Xu, et al. Front Endocrinol (Lausanne). 2019;10:725. PMC6823181, F1
Pathway figure: GPER signaling pathways in cancer cells
